Candidate Homo sapiens genes, from OCR of the figure and alias matching: PARP6, TNKS2, PARP8, PARP12, PARP3, PARP14, TIPARP, PARP9, PARP11, PARP10, PARP15, PARP2, PARP16, PARP1, PARP4, TNKS

Caption: Active and passive cell deaths. Passive cell death occurs when a vital cellular function is directly damaged or inhibited, thus killing the cell. Active cell death can be of two forms. One can be classified as cellular `suicide,' in which a pathway that is specialized for cell death signaling is engaged. The best example of this is apoptosis, although there may be others. Alternatively, cell death can be active -- that is, a cell participates in its own demise -- if cellular processes are `sabotaged' such that the continuation of the process is lethal. This distinction may prove useful in understanding why there appear to be so many ways that cells can actively die (images from iStockphoto.com).
Paper: THE PANTHEON OF THE FALLEN. Douglas R. Green, et al. Trends Cell Biol. ;22(11):555-556. PMC3568685, F1
Pathway figure: Active and passive cell deaths
